MNXR171926: reaction in the MetaNetX namespace

Reaction: acetyl-CoA + 3 malonyl-CoA + 3 H(+) = 4 CO2 + orcinol + 4 CoA
Mass and charge balanced.
Compounds:
- acetyl-CoA (MNXM1104266; chebi:57288), C23H34N7O17P3S, charge -4, SMILES CC(=O)SCCNC(=O)CCNC(=O)[C@H](O)C(C)(C)COP(=O)([O-])OP(=O)([O-])OC[C@H]1O[C@@H](N2C=NC3=C2N=CN=C3N)[C@H](O)[C@@H]1OP(=O)([O-])[O-]
- malonyl-CoA (MNXM1106093; chebi:57384), C24H33N7O19P3S, charge -5, SMILES CC(C)(COP(=O)([O-])OP(=O)([O-])OC[C@H]1O[C@@H](N2C=NC3=C2N=CN=C3N)[C@H](O)[C@@H]1OP(=O)([O-])[O-])[C@@H](O)C(=O)NCCC(=O)NCCSC(=O)CC(=O)[O-]
- H(+) (MNXM1; mnx:PROTON), H, charge 1, SMILES [H+]
- CO2 (MNXM13; chebi:16526), CO2, charge 0, SMILES O=C=O
- orcinol (MNXM2145; chebi:16536), C7H8O2, charge 0, SMILES CC1=CC(O)=CC(O)=C1
- CoA (MNXM727276; chebi:57287), C21H32N7O16P3S, charge -4, SMILES CC(C)(COP(=O)([O-])OP(=O)([O-])OC[C@H]1O[C@@H](N2C=NC3=C2N=CN=C3N)[C@H](O)[C@@H]1OP(=O)([O-])[O-])[C@@H](O)C(=O)NCCC(=O)NCCS

The same reaction in each source database:
- Rhea 63072: 3 malonyl-CoA + acetyl-CoA + 3 H(+) = orcinol + 4 CO2 + 4 CoA
